Activation of the mTORC1 signaling by SESN2 in response to abundant leucine (Human).
Organism: Homo sapiens
Type: Gene Ontology causal activity model

Activities in causal order:
1. L-leucine binding, enabled by SESN2 [direct assay: PMID 26449471, PMID 26586190]
   occurs in: lysosomal membrane [PMID 15105503]
   part of: positive regulation of TORC1 signaling (part of cellular response to L-leucine) [PMID 26449471, PMID 26586190]
   directly negatively regulates (-) step 2 (SESN2 protein sequestering activity) [direct assay: PMID 26449471, PMID 26586190]

2. protein sequestering activity, enabled by SESN2 [direct assay: PMID 26586190]
   input: GATOR2 complex [PMID 35114100]
   occurs in: cytoplasm [PMID 15105503]
   part of: negative regulation of TORC1 signaling (part of cellular response to leucine starvation) [PMID 35114100]
   directly negatively regulates (-) step 3 (WDR24 ubiquitin protein ligase activity) [direct assay: PMID 26586190]

3. ubiquitin protein ligase activity, enabled by WDR24 [direct assay: PMID 36528027]
   input: NPRL2 [PMID 36528027]
   occurs in: lysosomal membrane [PMID 28199306]
   part of: protein K6-linked ubiquitination (part of positive regulation of TORC1 signaling (part of cellular response to nutrient levels)) [PMID 36528027]

Gene products: NPRL2, SESN2, WDR24